PRRC2C (Homo sapiens): relations recorded in PhosphoSitePlus

PRRC2C has its phosphorylation controlled by AURKB [PMID 20860994, 22267324, 22617229, 23749302]; CHEK1 [PMID 21851590].